CD95-mediated cell migration occurs through a Bcl-2/BclxL/VDAC1/MCU-driven mitochondrial calcium loading
The apoptotic members CD95, BclxL, and Bcl-2 cooperate to promote cell migration by inducing Ca2+ flux from the endoplasmic reticulum to mitochondria. A Fouqué, et al. Cell Death Differ. 2016 Oct;23(10):1702-1716. PMC5041197, F7

CD95-mediated cell migration occurs through a Bcl-2/BclxL/VDAC1/MCU-driven mitochondrial calcium loading. Death-inducing signaling complex (DISC) and motility-inducing signaling complex (MISC) are formed through protein–protein interaction. For the CD95-mediated apoptotic signaling pathway, type II cells (e.g., hepatocytes) rely on the release of apoptotic factors (i.e., cytochrome c, smac/Diablo, Omi/Hrt2A) by the mitochondria to implement the apoptotic cue while Type I (e.g., T lymphocytes) does not. The CD95-mediated calcium response is initiated by PLCγ1 activation leading to release of the ER-stored Ca2+ in the cytosol (1), followed by a store-operated calcium entry (SOCE) through activation of the Ca2+ channel Orai1 (2). This study shows the pivotal role played by the calcium transfer from ER to mitochondria (3) in TNBC cell migration induced by cl-CD95L

Candidate Homo sapiens genes, from OCR of the figure and alias matching: EGFR, ORAI1, FADD, STIM1, BAD, BID, BAX, HTRA2, MCU
